Left side:
- chermesin D [chermesin D(1−)]: CHEBI:156464; formula C25H33O5, charge -1; SMILES CC1=C2O[C@@]3(C[C@]2(C)C(C)=C(C(=O)[O-])C1=O)[C@@H](C)CC[C@H]1C(C)(C)C(=O)CC[C@@]13C
- S-adenosyl-L-methionine [S-adenosyl-L-methionine zwitterion]: CHEBI:59789; formula C15H23N6O5S, charge 1; SMILES C[S+](CC[C@H]([NH3+])C(=O)[O-])C[C@H]1O[C@@H](n2cnc3c(N)ncnc32)[C@H](O)[C@@H]1O
Right side:
- chermesin D methyl ester: CHEBI:167691; formula C26H36O5, charge 0; SMILES COC(=O)C1=C(C)[C@@]2(C)C[C@]3(OC2=C(C)C1=O)[C@@H](C)CC[C@H]1C(C)(C)C(=O)CC[C@@]13C
- S-adenosyl-L-homocysteine [S-adenosyl-L-homocysteine zwitterion]: CHEBI:57856; formula C14H20N6O5S, charge 0; SMILES Nc1ncnc2c1ncn2[C@@H]1O[C@H](CSCC[C@H]([NH3+])C(=O)[O-])[C@@H](O)[C@H]1O
Reaction SMILES (left to right): [H][C@@]12CC[C@H](C)[C@@]3(C[C@]4(C)C(C)=C(C(=O)[O-])C(=O)C(C)=C4O3)[C@@]1(C)CCC(=O)C2(C)C.C[S+](CC[C@H]([NH3+])C(=O)[O-])C[C@H]1O[C@@H](N2C=NC3=C2N=CN=C3N)[C@H](O)[C@@H]1O>>[H][C@@]12CC[C@H](C)[C@@]3(C[C@]4(C)C(C)=C(C(=O)OC)C(=O)C(C)=C4O3)[C@@]1(C)CCC(=O)C2(C)C.NC1=NC=NC2=C1N=CN2[C@@H]1O[C@H](CSCC[C@H]([NH3+])C(=O)[O-])[C@@H](O)[C@H]1O
Status: approved, chemically balanced.

Enzymes curated in Swiss-Prot (1 proteins, 1 organisms):
- Aspergillus novofumigatus (strain IBT 16806): nvfJ, Asnovolin E/Chermesin D methyltransferase nvfJ (A0A2I1BSV7; physiological direction left-to-right; experimental; PMID:29968715)

Literature: PMID:29968715

These participants make up RHEA:67056: chermesin D + S-adenosyl-L-methionine = chermesin D methyl ester + S-adenosyl-L-homocysteine
